12 reactions in ModelSEED biochemistry, ordered through shared intermediates.

1. L-lysine:oxygen 2-oxidoreductase (deaminating) (rxn00310): H2O + O2 + L-Lysine => NH3 + H2O2 + 2-Oxo-6-aminocaproate. EC 1.4.3.14
2. R04175 (rxn02916): 2-Oxo-6-aminocaproate => H2O + H+ + delta1-Piperideine-2-carboxylate
3. L-Pipecolate:NADP+ 2-oxidoreductase (rxn01579): NADP + L-Pipecolate <=> NADPH + 2 H+ + delta1-Piperideine-2-carboxylate. EC 1.5.1.1, 1.5.1.21; dG'0 2.8 +/- 0.3 kcal/mol (openTECR)
4. unnamed reaction (rxn44879): 2-Oxoglutarate + L-Lysine <=> L-Glutamate + 2-Oxo-6-aminocaproate. dG'0 -2.1 +/- 0.6 kcal/mol (eQuilibrator)
5. L-2-aminoadipate:2-oxoglutarate aminotransferase (rxn01423): 2-Oxoglutarate + L-2-Aminoadipate <=> L-Glutamate + 2-Oxoadipate. EC 2.6.1.39; dG'0 -0.2 +/- 0.0 kcal/mol (openTECR)
6. 2-oxoadipate dehydrogenase complex (rxn01418): NAD + CoA + 2-Oxoadipate <=> NADH + CO2 + Glutaryl-CoA. EC 1.2.4.2, 1.8.1.4, 2.3.1.61
7. L-Pipecolate:oxygen 1,6-oxidoreductase (rxn01580): O2 + L-Pipecolate => H2O2 + H+ + delta1-Piperideine-6-L-carboxylate. EC 1.5.3.7
8. RXN-10855.c (rxn21159): 2 H2O + delta1-Piperideine-6-L-carboxylate + NAD-P-OR-NOP <=> H+ + L-2-Aminoadipate + NADH-P-OR-NOP. EC 1.2.1.31
9. RXN-8162.c (rxn21161): NADH + H+ + L-2-Aminoadipate => 2 H2O + NAD + delta1-Piperideine-6-L-carboxylate. EC 1.2.1.31
10. unnamed reaction (rxn45861): NADPH + 2 H+ + delta1-Piperideine-6-L-carboxylate => NADP + L-Pipecolate
11. unnamed reaction (rxn44946): L-Pipecolate + NAD-P-OR-NOP <=> 2 H+ + delta1-Piperideine-2-carboxylate + NADH-P-OR-NOP
12. RXN-10855.c.metaexp.NADP_NADPH (rxn37033): NADPH + H+ + L-2-Aminoadipate => 2 H2O + NADP + delta1-Piperideine-6-L-carboxylate. EC 1.2.1.31

The MetaCyc pathway above is L-lysine degradation II (L-pipecolate pathway).
Classes: L-lysine Degradation; Proteinogenic Amino Acid Degradation; Amino Acid Degradation; Degradation/Utilization/Assimilation
Contains: L-pipecolate biosynthesis